Possible Homo sapiens genes, matched automatically to the figure's text: ADD1, ROCK2, FOXD3
Possible Mus musculus genes, matched automatically to the figure's text: Add1, Rock2, Foxd3

Caption: In normal conditions (left), miR-135a-5p was transcriptionally regulated by Foxd3 and suppressed the Rock2 expression, which was essential for normal synaptic plasticity. In AD (right), loss of Foxd3 results in the downregulation of miR-135a-5p and the overexpression of Rock2, which in turn caused the hyperphosphorylation of Add1 in the Ser726 site and the aberrant dendritic morphology, as well as the synaptic/memory impairments. Blocking the hyperphosphorylation of Add1 by siP-Add1 partially rescued those abnormalities.
Paper: miR-135a-5p mediates memory and synaptic impairments via the Rock2/Adducin1 signaling pathway in a mouse model of Alzheimer’s disease. Kai Zheng, et al. Nat Commun. 2021;12:1903. PMC7998005, F8
Pathway figure: miR-135a-5p mediates memory and synaptic impairments via the Rock2/Adducin1 signaling pathway in a mouse model of Alzheimer’s disease
